Reaction: 4-carboxy-2-hydroxy-cis,cis-muconate + 2 H(+) = 3,4,5-trihydroxybenzoate + O2
Mass and charge balanced.
Compounds:
- 4-carboxy-2-hydroxy-cis,cis-muconate (MNXM1054; chebi:58142), C7H3O7, charge -3, SMILES O=C([O-])/C=C(\C=C(\O)C(=O)[O-])C(=O)[O-]
- H(+) (MNXM1; mnx:PROTON), H, charge 1, SMILES [H+]
- 3,4,5-trihydroxybenzoate (MNXM670; chebi:16918), C7H5O5, charge -1, SMILES O=C([O-])C1=CC(O)=C(O)C(O)=C1
- O2 (MNXM735438; chebi:15379), O2, charge 0, SMILES O=O

The same reaction in each source database:
- KEGG: Gallate + Oxygen <=> (1E,3E)-4-Hydroxybuta-1,3-diene-1,2,4-tricarboxylate
- ModelSEED: O2 + Gallate = 2 H+ + 4-Carboxy-2-hydroxy-cis,cis-muconate

Names: gallate:oxygen 4,5-oxidoreductase (decyclizing); gallate dioxygenase; protocatechuate 4,5-dioxygenase
EC numbers: 1.13.11.57 (gallate dioxygenase); 1.13.11.8 (protocatechuate 4,5-dioxygenase)
Source identifiers: KEGG R03550, ModelSEED rxn39406
MetaNetX MNXR99920
